Pathway figure: Glycolisis/Gluconeogenesis model pathway
Paper: Metabolic pathways variability and sequence/networks comparisons. Kyaw Tun, et al. BMC Bioinformatics. 2006;7:24-24. PMC1360688, F2
Candidate Homo sapiens genes, from OCR of the figure and alias matching: ATE1

Caption: Glycolisis/Gluconeogenesis model pathway. The studied metabolic module is reported in the figure (KEGG data base at (26)) with the indication of the involved enzymes, the ellipse marks the portion of the metabolic module at the basis of the difference marked by the first principal component. The bolded enzymes are shared by all the 25 organisms data sets.
